Caption: Replenishment of NAD+ through biosynthesis (de novo) and salvage pathways. Given there are many NAD+-consuming enzymes, it is essential that NAD+ be replenished to maintain compartmental NAD+ levels. This occurs through the salvage and biosynthetic pathways. NA, nicotinic acid; NAM, nicotinamide; NAMN, NA mononucleotide; NMN, NAM mononucleotide; NMNAT, NMN adenylyltransferase; NAAD, NA adenine dinucleotide; NAD+, NAM adenine dinucleotide; NAPT, NA phosphoribosyltransferase; NAMPT, NAM phosphoribosyltransferase; NR, nicotinamide riboside. Except for NAMPT, the role of these pathways in NAD+ replenishment in skeletal muscle, and in response to exercise, are essentially unknown. Molecules generated in each pathway are in orange; enzymes are in blue.
Paper: NAD+/NADH and skeletal muscle mitochondrial adaptations to exercise. Amanda T. White, et al. Am J Physiol Endocrinol Metab. 2012 Aug 1;303(3):E308-E321. PMC3423123, F2
Pathway figure: Replenishment of NAD+ through biosynthesis (de novo) and salvage pathways
